Acot1 (Acyl-coenzyme A thioesterase 1, O88267), Rattus norvegicus
============================================================

Lipid metabolism enzyme curated in SwissLipids (SLP:000000588). Curated reactions: 3.

- H2O + dodecanoyl-CoA => CoA + H+ + dodecanoate [RHEA:30136]
- tetradecanoyl-CoA + H2O => CoA + H+ + tetradecanoate [RHEA:40120]
- hexadecanoyl-CoA + H2O => CoA + hexadecanoate + H+ [RHEA:16646]